LMOD1 (Homo sapiens): relations recorded in Comparative Toxicogenomics Database
This database curates links between chemicals and genes. Its gene-to-gene pairs are inferred by rule, often only because both genes are linked to the same chemical, so the cited papers may not show a direct effect.

LMOD1 has its expression controlled by TGFB1 [PMID 30165855].
LMOD1 is affected by 17beta-estradiol [PMID 22574217, 30165855]; 2,4,6-tribromophenol [PMID 31675489]; Arsenic Trioxide [PMID 20458559]; Butylparaben [PMID 17121429]; CGP 52608 [PMID 28238834]; Dasatinib [PMID 20579391]; Resveratrol [PMID 23557933]; S-(1,2-dichlorovinyl)-L-cysteine [PMID 35811015]; Vitamin E [PMID 19244175]; antimycin A [PMID 33512557]; aristolochic acid A [PMID 33212167]; atrazine [PMID 22378314]; azoxystrobin [PMID 33512557]; benzo[a]pyrene [PMID 17879257, 27901495, 30157460]; benzo[e]pyrene [PMID 30157460]; bisphenol A [PMID 31675489]; cisplatin [PMID 27392435]; daidzein [PMID 27424125]; daidzein 7-O-beta-D-glucoside [PMID 27424125]; decabromodiphenyl ether [PMID 31675489]; deguelin [PMID 33512557]; dexamethasone [PMID 25047013]; doxorubicin [PMID 29803840]; genistein [PMID 27424125]; genistein 7-O-beta-D-glucoside [PMID 27424125].
LMOD1 is affected by glycitein [PMID 27424125]; glycitin [PMID 27424125]; lipopolysaccharide [PMID 35811015]; methapyrilene [PMID 30157460]; methylarsonous acid [PMID 24625837]; methylparaben [PMID 17121429]; nickel atom [PMID 24768652, 25583101]; permethrin [PMID 37047231]; picoxystrobin [PMID 33512557]; progesterone [PMID 20864642]; pyrimidifen [PMID 33512557]; rotenone [PMID 33512557]; sodium arsenite [PMID 25879800, 28589171]; sunitinib [PMID 31533062]; thifluzamide [PMID 33512557].
LMOD1 is in a complex with RORA.